neural tube development enabled by dync2i2 Drer
GO-CAM causal activity model. Organism: Danio rerio.
Gene products: dync2i2

Activities:
1. activity of dync2i2 [mutant phenotype: PMID 32576942]
   is causally upstream of or within neural tube development [mutant phenotype: PMID 32576942]